Caption: Hypothetical pathway for aceticlastic methanogenesis in M. maripaludis. As demonstrated, this scheme would require 2 cycles of Eha/Ehb in order to oxidize ferredoxin reduced by the CODH/ACS and Hdr reactions. By constraining the Eha/Ehb reaction to only 10% of methane efflux, this pathway becomes infeasible. Enzyme names are shown in blue. Metabolites: Fdrd, reduced ferredoxin; Fdox, oxidized ferredoxin; MFR, methanofuran; HSCoM, coenzyme M; HSCoB, coenzyme B. Enzymes: CODH/ACS, carbon monoxide dehydrogenase/acetyl-CoA synthase complex; Mtr, methyl-H4MPT coenzyme M methyltransferase; Mcr, methyl coenzyme M reductase; Hdr, heterodisulfide reductase; Eha/Ehb, energy-conserving hydrogenases; ATPS, ATP-synthase.
Paper: Exploring Hydrogenotrophic Methanogenesis: a Genome Scale Metabolic Reconstruction of Methanococcus maripaludis. Matthew A. Richards, et al. J Bacteriol. 2016 Dec 15;198(24):3379-3390. PMC5116941, F3
Pathway figure: Hypothetical pathway for aceticlastic methanogenesis in M
